EC 1.13.12.7: firefly luciferase (BRENDA) (part 1 of 7)
Synonyms: beetle luciferase, CBG99luc, CBRluc, FFL, firefly luciferase, firefly luciferin luciferase, fluc, Luc, luciferase, luciferase (firefly luciferin), luciferase FM, luciferin, Luciola italica luciferase, lucPpe, lucPpy, orange light-producing luciferase, oxygen 4-oxidoreductase, PC3-Luc, Photinus luciferin 4-monooxygenase (ATP-hydrolyzing), Photinus pyralis luciferase, PML, PpLase, Ppy, Ppy GR-TS, Ppy RE-TS, PpyWT, PsntWT
BRENDA pathways: arachidonate biosynthesis; ceramide biosynthesis; purine metabolism
KEGG pathways: Biosynthesis of secondary metabolites; Fatty acid biosynthesis; Fatty acid degradation; Purine metabolism
MetaCyc pathways: adenosine ribonucleotides de novo biosynthesis; alkane biosynthesis II; ceramide and sphingolipid recycling and degradation (yeast); fatty acid salvage; firefly bioluminescence; gamma-linolenate biosynthesis II (animals); icosapentaenoate biosynthesis II (6-desaturase, mammals); icosapentaenoate biosynthesis III (8-desaturase, mammals); linoleate biosynthesis II (animals); long chain fatty acid ester synthesis (engineered); long-chain fatty acid activation; oleate beta-oxidation; oleate biosynthesis I (plants); palmitate biosynthesis II (type II fatty acid synthase); palmitate biosynthesis III; phosphatidylcholine acyl editing; sphingosine and sphingosine-1-phosphate metabolism; stearate biosynthesis I (animals); stearate biosynthesis II (bacteria and plants); stearate biosynthesis IV; wax esters biosynthesis II

Matsuki, H.; Suzuki, A.; Kamaya, H.; Ueda, I. Specific and non-specific binding of long-chain fatty acids to firefly luciferase: cutoff at octanate (1999), Biochim. Biophys. Acta, 1426, 143-150.
Organisms: Photinus pyralis
Protein: firefly
Natural substrates and products: luciferin + O2 + ATP => oxyluciferin + AMP + diphosphate + CO2 + light
Inhibitors (-): butanoic acid (IC50: 13.6 mM); Decanoic acid (IC50: 0.0132 mM); dodecanoic acid (IC50: 0.0012 mM); hexadecanoic acid (IC50: 0.00067 mM); hexanoic acid (IC50: 3.4 mM); octadecanoic acid (IC50: 0.00063 mM); octanoic acid (IC50: 2.9 mM); tetradecanoic acid (IC50: 0.00068 mM)
IC50: 0.00063 mM for octadecanoic acid (IC50: 0.00063 mM); 0.00067 mM for hexadecanoic acid (IC50: 0.00067 mM); 0.00068 mM for tetradecanoic acid (IC50: 0.00068 mM); 0.0012 mM for dodecanoic acid (IC50: 0.0012 mM); 0.0132 mM for Decanoic acid (IC50: 0.0132 mM); 2.9 mM for octanoic acid (IC50: 2.9 mM); 3.4 mM for hexanoic acid (IC50: 3.4 mM); 13.6 mM for butanoic acid (IC50: 13.6 mM)

Tsuji, F.I. Bioluminescence reaction catalyzed by membrane-bound luciferase in the "firefly squid" Watasenia scintillans (2002), Biochim. Biophys. Acta, 1564, 189-197.
Organisms: Watasenia scintillans
Natural substrates and products: coelenterazine disulfate + ATP + O2 + H2O -> coelenteramide disulfate + AMP + CO2 + diphosphate
Inhibitors (-): diphosphate
Source tissue: tentacle (chromophore organs at the end of ventral arms)
pH optimum: 8.8

Hasmain, S.E.; Nakhai, B.H. Expression of the gene encoding firefly luciferase in insect cells using a baculovirus vector (1990), Gene, 91, 135-138.
Organisms: Photinus pyralis
Substrates and products: Photinus luciferin + O2 + ATP -> oxidized Photinus luciferin + CO2 + H2O + AMP + diphosphate + hv (enzyme produced in Sf9 cells requires less luciferin than mammalian or plant cells)
Localisation: intracellular
Subunits: monomer
Cloning: expression in Spodoptera frugiperda clone 9-cells, expression in insect cells using a baculovirus vector

Palomares J.P.; DeLuca M.A.Helinski D.R. Firefly luciferase enzyme for measuring gene expression in vegetative and symbiotic Rhizobium meliloti and other gram-negative bacteria (1989), Gene, 81, 155-64.
Organisms: Photinus pyralis
Substrates and products: Photinus luciferin + O2 + ATP -> oxidized Photinus luciferin + CO2 + H2O + AMP + diphosphate + hv
Metals and ions: Mg2+, Ca2+, Zn2+, Ni2+, Cu2+, Fe3+, Li+, Na+, K+ not required for activity
Subunits: monomer
Molecular weight: 62000
Cloning: expression in Escherichia coli; gene expression in vegetative and symbiotic Rhizobium melioti and other gram-negative bacteria
Specific activity (µmol/min/mg): quantum yield 0.88 with respect to luciferin; detection of activity in light units/mg of protein; luminometer measures in Escherichia coli, Rhizobium melioti, Medicago sativa

De Wet, J.R.; Wood, K.V.; DeLuca, M.; Helinski, D.R.; Subramani, S. Firefly luciferase gene: structure and expression in mammalian cells (1987), Mol. Cell. Biol., 7, 725-737.
Organisms: Photinus pyralis
Substrates and products: Photinus luciferin + O2 + ATP -> oxidized Photinus luciferin + CO2 + H2O + AMP + diphosphate + hv
Molecular weight: 60750 Da; 62000 Da
pH range: 7.5-8.5 (peak emission at 560 nm)
Cloning: complete nucleotide sequence, expression in mammalian cells

De Wet, J.R.; Wood, K.V.; Helinski, D.R.; DeLuca, M. Cloning firefly luciferase (1986), Methods Enzymol., 133, 3-14.
Organisms: Photinus pyralis
Substrates and products: Photinus luciferin + O2 + ATP -> oxidized Photinus luciferin + CO2 + H2O + AMP + diphosphate + hv
Specific activity: assay method
pH optimum: 7 (emission at 562 nm)
Cloning: expression in Escherichia coli; firefly lantern cDNA library

De Wet, J.R.; Wood, K.V.; Helinski, D.R.; DeLuca, M. Cloning of firefly luciferase cDNA and the expression of active luciferase in Escherichia coli (1985), Proc. Natl. Acad. Sci. USA, 82, 7870-7873.
Organisms: Photinus pyralis
Substrates and products: Photinus luciferin + O2 + ATP -> oxidized Photinus luciferin + CO2 + H2O + AMP + diphosphate + hv
Cloning: expression in Escherichia coli

DeLuca M.; McElroy, W.D. Purification and properties of firefly luciferase (1978), Methods Enzymol., 57, 3-15.
Organisms: Photinus pyralis
Substrates and products: Photinus luciferin + O2 + ATP -> oxidized Photinus luciferin + CO2 + H2O + AMP + diphosphate + hv
Metals and ions: Mg2+ (activator with optimum concentration at 0.1 mM)
Inhibitors (-): arsenate (lowers the flash height and extends the light emission for a given amount of ATP); ATP; diphosphate; Luciferin
Specific activity: 28000 light units/mg after crystallization
Source tissue: whole body
Subunits: dimer (2 * 50000 not separated)
Molecular weight: 50000 Da
pH optimum: 7.5
pH range: 7.5-8 (pH up to 8 red light occurs instead of yellow-green light)
Stability: stability in crude solutions varies
Storage: 4°C, pH 7.5, ammonium sulfate, EDTA, as 10 mg protein/ml slurry, several months
Crystal structure: extraction, 2 gel elutions, 5 crystallizations
Purification: several chromatographic and non chromatographic methods

DeLuca, M. Firefly luciferase (1976), Adv. Enzymol. Relat. Areas Mol. Biol., 44, 37-68.
Organisms: Photinus pyralis
Natural substrates and products: Photinus luciferin + O2 + ATP -> oxidized Photinus luciferin + CO2 + H2O + AMP + diphosphate + hv (highly specific for ATP)
Substrates and products: 5,5'-dimethylluciferin + ATP + O2 -> dehydroluciferin-adenylate + diphosphate (produces only red light, 6-amino and 4 hydroxy analogs tested); dehydroluciferin + ATP + O2 -> diphosphate + dehydroluciferin-adenylate; luciferin + ATP + O2 <=> oxidized luciferin + CO2 + H2O + AMP + diphosphate + hv; luciferin + MgATP2- -> AMP + diphosphate; Photinus luciferin + O2 + ATP -> oxidized Photinus luciferin + CO2 + H2O + AMP + diphosphate + hv (the true substrate is MgATP2-)
Metals and ions: Zn2+ (increasing concentration shifts the light wavelenghts to higher values)
Activators (+): AMP (activator of yellow-green light at pH 6.5)
Inhibitors (-): 2-(6'-hydroxy-2'-benzothiazolyl)-4-hydroxymethylthiazole (competitive inhibitor); 5-anilino-1-naphthalene sulfonate; 6-toluidino-2-naphthalene sulfonate; ATP (uncomplexed ATP is a competitive inhibitor with respect to MgATP2- complex); dehydroluciferin; N-ethylmaleimide; N-tosyl-L-phenylalanine chloromethyl ketone; p-mercuribenzoate
Ki: 0.00001 mM for dehydroluciferin; 0.0006 mM for 2-(6'-hydroxy-2'-benzothiazolyl)-4-hydroxymethylthiazole
Specific activity: quantum yield 0.88 with respect to luciferin
Subunits: dimer (two non identical subunits); dimer (2 * 500000 sedimentation equilibrium study of guanidine hydrochloride-treated enzyme)
Molecular weight: 50000 Da; 92000-95000 Da (high speed equilibrium sedimentation); 100000 Da (from sedimentation velocity of the crystalline form); 500000 Da (2 * 500000 sedimentation equilibrium study of guanidine hydrochloride-treated enzyme)
pH range: 7.5-8 (pH up to 8 red light occurs instead of yellow-green light); 7.5-8 (pH below 7.5 emission shifts to longer wavelengths)

Rajgopal S; Vijayalakshmi M.A. Firefly luciferase: purification and immobilization (1984), Enzyme Microb. Technol., 6, 482-490.
Organisms: Luciola mingrelica, Photinus pyralis
Substrates and products: Photinus luciferin + O2 + ATP -> oxidized Photinus luciferin + CO2 + H2O + AMP + diphosphate + hv [Photinus pyralis]
Subunits: dimer (1 * alpha (catalytic subunit) + 1 * beta) [Photinus pyralis]; dimer (two non identical subunits) [Photinus pyralis]
Molecular weight: 100000 Da (from sedimentation velocity of the crystalline form) [Photinus pyralis]
Stability: dithiothreitol stabilizes [Photinus pyralis]; stability increases 1000fold with immobilization on CNBr-Sepharose 4B, pH 7.5 at 25°C [Luciola mingrelica]
Crystal structure: extraction, 2 gel elutions, 5 crystallizations [Photinus pyralis]
Purification: chromatography on DEAE-cellulose [Luciola mingrelica]; several chromatographic and non chromatographic methods [Photinus pyralis]

Leach F.R. ATP determination with firefly luciferase (1981), J. Appl. Biochem., 3, 473-517.
Organisms: Luciola mingrelica, Photinus pyralis
Substrates and products: Photinus luciferin + O2 + ATP -> oxidized Photinus luciferin + CO2 + H2O + AMP + diphosphate + hv [Photinus pyralis]
Inhibitors (-): 3',5'-cyclic AMP (competitive inhibitor) [Photinus pyralis]; 5-anilino-1-naphthalene sulfonate (competitive inhibitor) [Photinus pyralis]; 6-toluidino-2-naphthalene sulfonate (competitive inhibitor) [Photinus pyralis]; arsenate [Photinus pyralis]; ATP [Photinus pyralis]; dehydroluciferin (competitive inhibitor) [Photinus pyralis]; ethanol [Photinus pyralis]; ethyl-2-benzothiazole sulfonate (competitive inhibitor) [Photinus pyralis]; L-1-tosylamido-2-phenethyl chlorometyl ketone (competitive inhibitor with respect to luciferin, noncompetitive with respect to ATP) [Photinus pyralis]
Ki: 0.001 mM for dehydroluciferin [Photinus pyralis]; 0.0059 mM for 6-toluidino-2-naphthalene sulfonate [Photinus pyralis]; 0.23 mM for 5-anilino-1-naphthalene sulfonate [Photinus pyralis]; 0.25 mM for L-tosylamido-2-phenethyl chloromethyl ketone [Photinus pyralis]
KM: 0.5 mM for ATP (crude extract) [Photinus pyralis]
Subunits: dimer (2 * 48000-53000, various methods) [Photinus pyralis]
Molecular weight: 50000-52000 Da (high speed equilibrium sedimentation after 5 M guanidine hydrochloride) [Photinus pyralis]; 89000-91000 Da (low speed equilibrium sedimentation) [Photinus pyralis]; 92000-95000 Da (high speed equilibrium sedimentation) [Photinus pyralis]; 100000 Da (from sedimentation velocity of the crystalline form) [Photinus pyralis]
pH optimum: pH 7.8 crude extract [Photinus pyralis]; 7.8 (purified enzyme) [Photinus pyralis]
pH range: 7-8 [Photinus pyralis]
Temperature optimum: 23 °C (purified) [Photinus pyralis]; 25 °C [Photinus pyralis]
Stability: bovine serum albumin stabilizes [Photinus pyralis]; EDTA stabilizes [Photinus pyralis]; EDTA, 2-mercaptoethanol, dithiothreitol and bovine serum albumin used as stabilizers [Photinus pyralis]; stabilized by immobilization on polysaccharide carriers [Photinus pyralis, Luciola mingrelica]
Purification: chromatography on DEAE-cellulose [Luciola mingrelica]; several chromatographic and non chromatographic methods [Photinus pyralis]

Guranowski, A.; Sillero, M.A.G.; Sillero, A. Firefly luciferase synthesizes P1,P4-bis(5-adenosyl)tetraphosphate (Ap4A) and other dinucleoside polyphosphates (1990), FEBS Lett., 271, 215-218.
Organisms: Photinus pyralis
Substrates and products: Photinus luciferin + O2 + ATP -> oxidized Photinus luciferin + CO2 + H2O + AMP + diphosphate + hv; Photinus luciferin + O2 + GTP -> adenosine 5'-P1-tetraphospho-P4-5'''-guanosine
Metals and ions: Co2+ (influences the interaction with triazine dyes); Mg2+; Mn2+ (influences the interaction with triazine dyes)

Nguyen V.T; Morange M.; Bensaude O. Protein denaturation during heat shock and related stress (1989), J. Biol. Chem., 264, 10487-10492.
Organisms: Photinus pyralis
Substrates and products: Photinus luciferin + O2 + ATP -> oxidized Photinus luciferin + CO2 + H2O + AMP + diphosphate + hv
Cloning: expression in Drosophila; expression in mouse cells

Leach, F.R.; Webster, J.J. Commercially available firefly luciferase reagents (1986), Methods Enzymol., 133, 51-70.
Organisms: Photinus pyralis
Substrates and products: Photinus luciferin + O2 + ATP -> oxidized Photinus luciferin + CO2 + H2O + AMP + diphosphate + hv
Metals and ions: Mg2+
Activators (+): Luciferin (preparations supplemented with extra luciferin provide maximum light emission)
Inhibitors (-): arsenate (reversible inhibition); bovine serum albumin (inhibition when present in large excess)
pH optimum: 7.8 (phosphate buffer)
Temperature optimum: 25 °C
Thermal stability: higher stability in frozen state than in refrigerated
Stability: bovine serum albumin stabilizes; EDTA, 2-mercaptoethanol, dithiothreitol and bovine serum albumin used as stabilizers; more stable in phosphate buffer than in Tricine buffer

Thompson, A.; Nigro, J.; Seliger, H.H. Efficient singlet oxygen inactivation of firefly luciferase (1986), Biochem. Biophys. Res. Commun., 140, 888-894.
Organisms: Photinus pyralis
Substrates and products: Photinus luciferin + O2 + ATP -> oxidized Photinus luciferin + CO2 + H2O + AMP + diphosphate + hv
Stability: inactivation inhibited by sodium azide

Rajgopal S.; Vijayalakshmi M.A. Studies on the interaction of firefly luciferase with triazine dyes (1986), J. Chromatogr., 18, 201-210.
Organisms: Photinus pyralis
Substrates and products: Photinus luciferin + O2 + ATP -> oxidized Photinus luciferin + CO2 + H2O + AMP + diphosphate + hv
Inhibitors (-): Procion blue MX-R (irreversible inhibitor, enzyme protected by luciferin, ATP and MgATP2-)
Molecular weight: 50000 Da

DeLuca M.; McElroy, W.D. Two kinetically distinguishable ATP sites in firefly luciferase (1984), Biochem. Biophys. Res. Commun., 123, 764-770.
Organisms: Photinus pyralis
Substrates and products: Photinus luciferin + O2 + ATP -> oxidized Photinus luciferin + CO2 + H2O + AMP + diphosphate + hv
Inhibitors (-): ATP (mechanism); Procion blue MX-R (irreversible inhibitor, enzyme protected by luciferin, ATP and MgATP2-; time dependent)
KM: 0.11 mM for ATP (two catalytically active sites: first site with a Km for ATP of 0.11 mM is responsible for initial flash, a second site with a Km for ATP of 0.02 mM catalyses the continuous low production of light)
Subunits: dimer (only one subunit is enzymatically active)

Moye,r J.D.; Henderson, J.F. Nucleoside triphosphate specificity of firefly luciferase (1983), Anal. Biochem., 131, 187-189.
Organisms: Photinus pyralis
Substrates and products: 12 nucleoside triphosphates examined; Photinus luciferin + O2 + ATP -> oxidized Photinus luciferin + CO2 + H2O + AMP + diphosphate + hv

Kricka, L.J.; DeLuca, M. Effect of solvents on the catalytic activity of firefly luciferase (1982), Arch. Biochem. Biophys., 217, 674-681.
Organisms: Photinus pyralis
Substrates and products: Photinus luciferin + O2 + ATP -> oxidized Photinus luciferin + CO2 + H2O + AMP + diphosphate + hv
Activators (+): nonionic buffers; polyethyleneglycol-nonionic micelle-forming substances, anionic, cationic and zwitterionic surfactants tested, stimulation is concentration-dependent; Polyethyleneglycol (stimulates activity by promoting the dissociation of inhibitory product from the enzyme); Polyvinylpyrrolidone (stimulates activity by promoting the dissociation of inhibitory product from the enzyme); Triton X-100 (stimulates activity by promoting the dissociation of inhibitory product from the enzyme)
Molecular weight: 100000 Da (from sedimentation velocity of the crystalline form)

Nichols, W.W.; Curtis, G. D.W.; Johnston, H.H. Choice of buffer anion for the assay of adenosine 5'-triphosphate using firefly luciferase (1981), Anal. Biochem., 114, 396-397.
Organisms: Photinus pyralis
Substrates and products: Photinus luciferin + O2 + ATP -> oxidized Photinus luciferin + CO2 + H2O + AMP + diphosphate + hv
pH optimum: pH 7.5; 7.8

Webster, J.J.; Leach, F.R. Optimization of the firefly luciferase assay for ATP (1980), J. Appl. Biochem., 2, 469-479.
Organisms: Photinus pyralis
Substrates and products: Photinus luciferin + O2 + ATP -> oxidized Photinus luciferin + CO2 + H2O + AMP + diphosphate + hv (the true substrate is MgATP2-)
Metals and ions: Cu2+; Mg2+ (concentration 5 mM, MgSO4, MgCl2, Mg(O2CCH3)2 equally suitable salts)
Activators (+): Luciferin (preparations supplemented with extra luciferin provide maximum light emission)
Inhibitors (-): dithiothreitol; EDTA
pH optimum: 7.8
pH range: buffers with pKa from 7.2 to 8.4 tested and no relationship with activity found; 6.5-8.5 (pH 6.5: about 45% of activity maximum, pH 8.5: about 35% of activity maximum)
Temperature optimum: 25 °C
Stability: bovine serum albumin stabilizes; dithiothreitol stabilizes; EDTA stabilizes; more stable in phosphate buffer than in Tricine buffer

Webster, J.J.; Chang, J.C.; Manley, E.R.; Spivey, H.O.; Leach ,F.R. Buffer effects on ATP analysis by firefly luciferase (1980), Anal. Biochem., 106, 7-11.
Organisms: Photinus pyralis
Substrates and products: Photinus luciferin + O2 + ATP -> oxidized Photinus luciferin + CO2 + H2O + AMP + diphosphate + hv
Inhibitors (-): arsenate
KM: 0.042 mM for Luciferin (phosphate buffer); 0.055 mM for Luciferin (glycylglycine buffer); 0.125 mM for ATP (tricine buffer); 0.2 mM for ATP (phosphate buffer); 0.285 mM for ATP (glycylglycine buffer)
pH optimum: 7.6 (tricine buffer)

DeLuca, M.; Wannlund, J.; McElroy, W.D. Factors affecting the kinetics of light emission from crude and purified firefly luciferase (1979), Anal. Biochem., 95, 194-198.
Organisms: Photinus pyralis
Substrates and products: Photinus luciferin + O2 + ATP -> oxidized Photinus luciferin + CO2 + H2O + AMP + diphosphate + hv
Inhibitors (-): arsenate (lowers the flash height and extends the light emission for a given amount of ATP); ATP
kcat: kinetic of light emission

Momsen, G. Firefly luciferase reacts with p1,p5-di(adenosine-5'-)pentaphosphate and adenosine-5'-tetraphosphate (1978), Biochem. Biophys. Res. Commun., 84, 816-822.
Organisms: Photinus pyralis
Substrates and products: adenosine 5'-tetraphosphate + Photinus luciferin -> oxidized Photinus luciferin + CO2 + H2O + AMP + diphosphate + hv (0.75% light response relative to ATP); P1,P5-di(adenosine-5'-)pentaphosphate + Photinus luciferin -> oxidized Photinus luciferin + CO2 + H2O + AMP + diphosphate + hv (2.2% light response relative to ATP); Photinus luciferin + O2 + ATP -> oxidized Photinus luciferin + CO2 + H2O + AMP + diphosphate + hv

Lee, Y.; Jablonski, I.; DeLuca, M. Immobilization of firefly luciferase on glass rods: properties of the immobilized enzyme (1977), Anal. Biochem., 80, 496-501.
Organisms: Photinus pyralis
Substrates and products: Photinus luciferin + O2 + ATP -> oxidized Photinus luciferin + CO2 + H2O + AMP + diphosphate + hv
KM: 0.002 mM for ATP (immobilized enzyme); 0.11 mM for ATP (soluble and immobilized enzyme)
pH optimum: pH 7.3 with immobilized enzyme; pH 7.8 soluble enzyme
Storage: 4°C, pH 7.0, 0.1 M phosphate, 1 mM 2-mercaptoethanol, immobilized, 3 weeks

Lemaster,s J.J.; Jackenbroc, C.R. Kinetics of product inhibition during firefly luciferase luminiscense (1977), Biochemistry, 16, 445-447.
Organisms: Photinus pyralis
Substrates and products: Photinus luciferin + O2 + ATP -> oxidized Photinus luciferin + CO2 + H2O + AMP + diphosphate + hv
Inhibitors (-): ATP (noncompetitive inhibitor); Luciferin (noncompetitive inhibitor)

Lee, R.; McElroy, W.D. Role and reactivity of sulfhydryl groups in firefly luciferase (1969), Biochemistry, 8, 130-135.
Organisms: Photinus pyralis
Substrates and products: Photinus luciferin + O2 + ATP -> oxidized Photinus luciferin + CO2 + H2O + AMP + diphosphate + hv
Inhibitors (-): iodoacetamide; N-ethylmaleimide; N-tosyl-L-lysine chloromethyl ketone; N-tosyl-L-phenylalanine chloromethyl ketone (competitive inhibitor with respect to luciferin, noncompetitive with respect to ATP, pH dependent, enzyme protected by dehydroluciferin-AMP); p-mercuribenzoate
Ki: 0.25 mM for N-tosyl-L-phenylalanine chloromethyl ketone; 0.73 mM for N-tosyl-L-lysine chloromethyl ketone
KM: 0.03 mM for Luciferin

Lee, R.; McElroy, W.D. Effects of 5'-adenylic acid on firefly luciferase (1971), Arch. Biochem. Biophys., 145, 78-84.
Organisms: Photinus pyralis
Substrates and products: Photinus luciferin + O2 + ATP -> oxidized Photinus luciferin + CO2 + H2O + AMP + diphosphate + hv
Activators (+): AMP (activator of yellow-green light at pH 6.5); AMP (competitive with respect to MgATP2-); GMP, UMP, CMP, IMP, 3'-AMP, 3',5'-cyclic AMP, ADP and free ATP tested
Subunits: dimer (only one subunit is enzymatically active)

Denburg, J.L.; McElroy, W.D. Catalytic subunit of firefly luciferase (1970), Biochemistry, 9, 4619-4625.
Organisms: Photinus pyralis
Substrates and products: Photinus luciferin + O2 + ATP -> oxidized Photinus luciferin + CO2 + H2O + AMP + diphosphate + hv
Molecular weight: 50000 Da (minimum molecular weight, gel filtration, high-speed sedimentation equilibrium ultracentrifugation and combination of sedimentation and diffusion coefficients); 50000-52000 Da (gel filtration); 53600 Da (sedimentation velocity)

Denburg, J.L.; McElroy, W.D. Anion inhibition of firefly luciferase (1970), Arch. Biochem. Biophys., 141, 668-675.
Organisms: Photinus pyralis
Substrates and products: Photinus luciferin + O2 + ATP -> oxidized Photinus luciferin + CO2 + H2O + AMP + diphosphate + hv
KM: increase of the Km with increasing ionic strength

Lee, R.T.; Denburg, J.L.; McElroy, W.D. Substrate-binding properties of firefly luciferase. II. ATP-binding site (1970), Arch. Biochem. Biophys., 141, 38-52.
Organisms: Photinus pyralis
Substrates and products: deoxyATP + Photinus luciferin -> oxidized Photinus luciferin + CO2 + H2O + AMP + diphosphate + hv; luciferin + MgATP2- -> AMP + diphosphate; Photinus luciferin + O2 + ATP -> oxidized Photinus luciferin + CO2 + H2O + AMP + diphosphate + hv (the true substrate is MgATP2-)
Metals and ions: Cu2+; Mg2+ (necessary for the activation step); Mn2+ (influences the interaction with triazine dyes); Ba2+ inactivates and Hg2+ is inhibitor; activity in decreasing order: Mn2+, Mg2+, Co2+/Zn2+/Fe2+, Cd2+, Ni2+, Ca2+, Sr2+
Inhibitors (-): 3',5'-cyclic AMP; ATP (uncomplexed ATP is a competitive inhibitor with respect to MgATP2- complex); dAMP; dATP; MgATP2-; phosphate; ribose-5-phosphate
Ki: 0.3 mM for phosphate; 0.34 mM for ribose-5-phosphate; 0.7 mM for dATP; 0.9 mM for dAMP; 0.9 mM for 3',5'-cyclic AMP; 1 mM for MgATP2-
KM: 0.025 mM for MgATP2-
Subunits: dimer (two non identical subunits)

Lee, R.T.; Denbur,g J.L.; McElroy, W.D. Substrate-binding properties of firefly luciferase. I. Luciferin-binding site (1969), Arch. Biochem. Biophys., 134, 381-394.
Organisms: Photinus pyralis
Substrates and products: Photinus luciferin + O2 + ATP -> oxidized Photinus luciferin + CO2 + H2O + AMP + diphosphate + hv
Inhibitors (-): dehydroluciferin (competitive inhibitor); N-ethylmaleimide

Rajgopal S.; Vijayalakshmi M.A. Role of metal ions in triazine dye affinity chromatography: the metal mediated interaction of triazine dyes with firefly luciferase (1984), Enzyme Microb. Technol., 6, 555-559.
Organisms: Photinus pyralis
Substrates and products: Photinus luciferin + O2 + ATP -> oxidized Photinus luciferin + CO2 + H2O + AMP + diphosphate + hv
Metals and ions: Co2+ (influences the interaction with triazine dyes); Cu2+ (promotes the binding to Cibacron brilliant blue and Cibacron blue F3GA); Fe2+ (influences the interaction with triazine dyes); Mg2+ (influences the interaction with triazine dyes); Mn2+ (influences the interaction with triazine dyes); Ni2+ (influences the interaction with triazine dyes); Zn2+ (prevents dye inactivation and enhances activity)

Kricka L. Clinical and biochemical applications of luciferases and luciferines (1988), Anal. Biochem., 175, 14-21.
Organisms: Photinus pyralis
Substrates and products: Photinus luciferin + O2 + ATP -> oxidized Photinus luciferin + CO2 + H2O + AMP + diphosphate + hv
Stability: enzyme is stable for several days adsorbed on polystyrene

Gould, S.J.; Subraman,i S. Firefly luciferase as a tool in molecular and cell biology (1988), Anal. Biochem., 175, 5-13.
Organisms: Photinus pyralis
Substrates and products: Photinus luciferin + O2 + ATP -> oxidized Photinus luciferin + CO2 + H2O + AMP + diphosphate + hv
Localisation: localized in peroxisomes when expressed in mammalian, plant and yeast cells; peroxisome
Subunits: monomer
Molecular weight: 62000 Da
pH optimum: 6.9 (in vivo detection); 7.4 (optimum for binding to triazine dyes)
Cloning: expression in L16 derived from CV-1 monkey kidney cells

Rajgopal S.; Vijayalakshmi M.A. Interaction of firefly luciferase with triazine dyes (1983), J. Chromatogr., 280, 77-84.
Organisms: Photinus pyralis
Substrates and products: Photinus luciferin + O2 + ATP -> oxidized Photinus luciferin + CO2 + H2O + AMP + diphosphate + hv
Purification: immobilization with Procion blue and other tiazine dyes as a purification method

Lembert, N.; Idahl, L.A. Regulatory effects of ATP and luciferin on firefly luciferase activity (1995), Biochem. J., 305, 929-933.
Organisms: Photinus pyralis
Substrates and products: Photinus luciferin + O2 + ATP -> oxidized Photinus luciferin + CO2 + H2O + AMP + diphosphate + hv
Inhibitors (-): Luciferin (inhibition if concentration is higher than 0.05 mM)
KM: 0.0079 mM for Luciferin (addition of luciferin 30 min before ATP); 0.0083 mM for Luciferin (addition of luciferin 30 min after ATP); 0.0485 mM for ATP (addition of luciferin 30 min after ATP); 0.0594 mM for ATP (addition of luciferin 30 min before ATP)

Branchini, B.; Magyar, R.; Murtiashaw, M.; Anderson, S.; Helgerson, L.; Zimmer, M. Site-directed mutagenesis of firefly luciferase active site amino acids: a proposed model for bioluminiscence color (1999), Biochemistry, 38, 13223-13230.
Organisms: Photinus pyralis
Substrates and products: luciferin + MgATP2- -> AMP + diphosphate; Photinus luciferin + O2 + ATP -> oxidized Photinus luciferin + CO2 + H2O + AMP + diphosphate + hv
KM: 0.015 mM for Luciferin; 0.16 mM for MgATP2-
kcat: 1.6 s-1 for Luciferin
pH optimum: 7.8 (different recombinant mutants)

Thompson, J.F.; Geoghegan, K.F.; Lloyd, D.B.; Lanzetti, A.J.; Magyar, R.A.; Anderson, S.M.; Branchini, B.R. Mutation of protease-sensitive region in firefly luciferase alters light emission properties (1997), J. Biol. Chem., 272, 18766-18771.
Organisms: Photinus pyralis
Protein: P08659
Substrates and products: Photinus luciferin + O2 + ATP -> oxidized Photinus luciferin + CO2 + H2O + AMP + diphosphate + hv
Specific activity: relative specific activity is 30% lower at pH 8.7 than at pH 7.8
pH optimum: 8.1
Storage: 5°C, pH 7.2, ammonium sulfate, EDTA, glycerol, several weeks
Cloning: expression in Escherichia coli
Purification: recombinant mutants purified using ammonium sulfate precipitation and Sephacryl S-200 column chromatography

Worley, C.K.; Ling, R.; Callis, J. Engineering in vivo instability of firefly luciferase and Escherichia coli beta-glucuronidase in higher plants using recognition elements from the ubiquitin pathway (1998), Plant Mol. Biol., 37, 337-347.
Organisms: Photinus pyralis
Substrates and products: Photinus luciferin + O2 + ATP -> oxidized Photinus luciferin + CO2 + H2O + AMP + diphosphate + hv
Cloning: expression of a recombinant luciferase-ubiquitin enzyme in Saccharomyces cerevisiae

Michel, P.; Torkkeli, T.; Karp, M.; Oker-Blom, C. Expression and purification of polyhistidine-tagged firefly luciferase in insect cells--a potential alternative for process scale-up (2001), J. Biotechnol., 85, 49-56.
Organisms: Photinus pyralis
Substrates and products: Photinus luciferin + O2 + ATP -> oxidized Photinus luciferin + CO2 + H2O + AMP + diphosphate + hv
Cloning: expression of a polyhystidine tagged enzyme in Trichoplusia
Purification: immobilized ion affinity chromatography was used to purify a polyhistidine tagged recombinant enzyme

Conti, E.; Franks, N.P.; Brick, P. Crystal structure of firefly luciferase throws light on a superfamily of adenylate-forming enzymes (1996), Structure, 4, 287-298.
Organisms: Photinus pyralis
Substrates and products: Photinus luciferin + O2 + ATP -> oxidized Photinus luciferin + CO2 + H2O + AMP + diphosphate + hv
Crystal structure: crystallization was achieved using the micro batch technique under oil at 4°C, 2 A resolution structure was determined at -173°C, using isomorphous replacement, the protein is folded into two compact domains. The large N-terminal domain consists of a beta-barrel and two beta-sheets. The sheets are flanked by alpha-helices to form a layered structure, the C-terminal portion forms a distinct domain, separated from the N-terminal domain by a wide cleft

Waud, J.P.; Sala-Newby, G.B.; Matthews, S.B.; Campbell, A.K. Engineering the C-terminus of firefly luciferase as an indicator of covalent modification of proteins (1996), Biochim. Biophys. Acta, 1292, 89-98.
Organisms: Photinus pyralis
Substrates and products: Photinus luciferin + O2 + ATP -> oxidized Photinus luciferin + CO2 + H2O + AMP + diphosphate + hv
Purification: ammonium sulfate fractionation and gel filtration of the wild-type and several mutants

Sala-Newby, G.B.; Campbell, A.K. Stepwise removal of the C-terminal 12 amino acids of firefly luciferase results in graded loss of activity (1994), Biochim. Biophys. Acta, 1206, 155-160.
Organisms: Photinus pyralis
Substrates and products: Photinus luciferin + O2 + ATP -> oxidized Photinus luciferin + CO2 + H2O + AMP + diphosphate + hv

Wang, Xi.; Yang, J.; Huang, W.; He, L.; Yu, J.; Lin, Q.; Li, W.; Zhou, H. Effects of removal of the N-terminal amino acid residues on the activity and conformation of firefly luciferase (2002), Int. J. Biochem. Cell Biol., 34, 983-991.
Organisms: Photinus pyralis
Substrates and products: Photinus luciferin + O2 + ATP -> oxidized Photinus luciferin + CO2 + H2O + AMP + diphosphate + hv
Purification: ammonium sulfate fractionation and ion-exchange chromatography of the wild-type and several mutants

Lundovskikh, I.; Dementieva, E.; Ugarova, N. Recombinant firefly luciferase in Escherichia coli (2000), Appl. Biochem. Biotechnol., 88, 127-135.
Organisms: Luciola mingrelica, Photinus pyralis
Substrates and products: Photinus luciferin + O2 + ATP -> oxidized Photinus luciferin + CO2 + H2O + AMP + diphosphate + hv [Photinus pyralis]
KM: 0.00015 mM for ATP [Luciola mingrelica]; 0.00015 mM for ATP (immobilized on activated Sepharose) [Luciola mingrelica]; 0.012 mM for Luciferin (immobilized on activated Sepharose) [Luciola mingrelica]; 0.02 mM for Luciferin [Luciola mingrelica]
Stability: activity loss at 42°C is reverted at 4°C [Luciola mingrelica]

Min, K.; Steghens, J. ADP is produced by firefly luciferase but its synthesis is independent of the light emitting properties (2001), Biochimie, 83, 523-528.
Organisms: Photinus pyralis
Substrates and products: ADP -> ATP + AMP (product: reaction inhibited by P1,P5-di(adenosine-5'-)pentaphosphate, but independent of luciferin)
KM: 0.06 mM for ATP (adenylate kinase activity)

Hirokawa, K.; Kajiyama, N.; Murakami, S. Improved practical usefulness of firefly luciferase by gene chimerization and random mutagenesis (2002), Biochim. Biophys. Acta, 1597, 271-279.
Organisms: Luciola cruciata, Photinus pyralis
Thermal stability: a chimeric protein derived from Photinus pyralis and Luciola cruciata luciferases is more stable than the wild type enzyme, retaining 75% of the activity after 10 min at 50°C [Luciola cruciata]
Cloning: a chimeric protein derived from Photinus pyralis and Luciola cruciata luciferases expressed in Escherichia coli [Luciola cruciata]
Purification: purification of a chimeric protein derived from Photinus pyralis and Luciola cruciata luciferases by ammonium sulfate precipitation, gel filtration and hydroxyapatite column chromatography [Photinus pyralis]